# Rhag
Organism: Mus musculus
Protein name: Ammonium transporter Rh type A

Ligands in cell-cell communication lists:
- Icam4 (Intercellular adhesion molecule 4): listed by Baccin 2020, Cain 2020, LIANA mouse consensus, OmniPath ligrecextra, Skelly 2018; membrane ligand; curators' verdict: correct; PMID 8563755, 16189514